Organism: Staphylococcus aureus (strain USA300 / TCH1516)

Sub-pathway: protein N(6)-(lipoyl)lysine from octanoyl-[acyl-carrier-protein]
Member: Lipoyl synthase, gene lipA (USA300HOU_0885), UniProt A8Z1I3, EC 2.8.1.8
  [[Fe-S] cluster scaffold protein carrying a second [4Fe-4S](2+) cluster] + N(6)-octanoyl-L-lysyl-[protein] + 2 oxidized [2Fe-2S]-[ferredoxin] + 2 S-adenosyl-L-methionine + 4 H(+) = [[Fe-S] cluster scaffold protein] + N(6)-[(R)-dihydrolipoyl]-L-lysyl-[protein] + 4 Fe(3+) + 2 hydrogen sulfide + 2 5'-deoxyadenosine + 2 L-methionine + 2 reduced [2Fe-2S]-[ferredoxin] [RHEA:16585]
  Cofactors: [4Fe-4S] cluster
  Location: Cytoplasm
  Function: Catalyzes the radical-mediated insertion of two sulfur atoms into the C-6 and C-8 positions of the octanoyl moiety bound to the lipoyl domains of lipoate-dependent enzymes, thereby converting the octanoylated domains into lipoylated derivatives.
  Evidence for the pathway: by sequence model

Pathway: protein lipoylation via endogenous pathway (protein modification) in Staphylococcus aureus (strain USA300 / TCH1516).
